# DNA polymerase delta subunit 2
KEGG ortholog K02328
Symbol: POLD2

Pathways:
  DNA replication (map03030)
  Base excision repair (map03410)
  Nucleotide excision repair (map03420)
  Mismatch repair (map03430)
  Homologous recombination (map03440)

Functional classification:
  KEGG Orthology (KO) > Brite Hierarchies > Protein families: genetic information processing > DNA replication proteins
  KEGG Orthology (KO) > Brite Hierarchies > Protein families: genetic information processing > DNA repair and recombination proteins
  DNA replication proteins > Eukaryotic type > DNA Replication Elongation Factors > DNA polymerase delta complex
  DNA repair and recombination proteins > Eukaryotic type > SSBR (single strand breaks repair) > BER (base exicision repair) > Long Patch-BER factors > DNA polymerase delta complex
  DNA repair and recombination proteins > Eukaryotic type > SSBR (single strand breaks repair) > MMR (mismatch excision repair) > DNA polymerase delta complex
  DNA polymerases [br01612.html] > DNA polymerases in prokaryotes, eukaryotes and viruses

Genes in model organisms:
  Homo sapiens (human): POLD2
  Mus musculus (house mouse): Pold2
  Drosophila melanogaster (fruit fly): PolD2
  Caenorhabditis elegans (nematode): F12F6.7
  Saccharomyces cerevisiae (budding yeast): POL31
  Arabidopsis thaliana (thale cress): POLD2
  Rattus norvegicus (rat): Pold2
  Danio rerio (zebrafish): pold2
  Schizosaccharomyces pombe (fission yeast): cdc1
  Oryza sativa japonica (Japanese rice): OJ1528D07.1

Cross-references:
  COG: COG1311

References:
  Li H et al. Functional roles of p12, the fourth subunit of human DNA polymerase delta. J Biol Chem 281:14748-55 (2006) PMID:16510448 [H.sapiens]
  Sugimoto K et al. HYS2, an essential gene required for DNA replication in Saccharomyces cerevisiae. Nucleic Acids Res 23:3493-500 (1995) PMID:7567461
